Fatty acid transporters
Organism: Homo sapiens. WikiPathways WP5061.
Classified as: cardiocyte; kidney cell; transport pathway; fat cell; hepatocyte

This transport pathway shows several tissue specific fatty acid transport proteins (FATP), which facilitate fatty acid uptake. The extracellular fatty acids can either bind to CD36 or bind directly to the fatty acid transporters. When the fatty acids have entered the cell, they can either be coupled to Acyl-CoA by long-chain fatty acyl-CoA synthetases or bind to fatty acid binding proteins (FABPs). This binding of the fatty acids to CoA or FABPs prevents the efflux of the fatty acids.

Steps of the pathway (the order is not curated; it follows the arrows of the diagram):
1. LCFAs binds CD36
2. LCFAs binds SLC27A3
3. LCFAs binds SLC27A2
4. LCFAs binds SLC27A4
5. LCFAs binds SLC27A6
6. LCFAs binds SLC27A1
7. LCFAs binds SLC27A5
8. CD36 binds SLC27A3
9. SLC27A3 binds LCFAs
10. LCFAs + COENZYME A binds ACSL3
11. LCFAs binds FABP1
12. LCFAs binds FABP3
13. LCFAs binds FABP5
14. ACSL3 binds DBI
15. CD36 binds SLC27A2
16. CD36 binds SLC27A4
17. SLC27A2 binds LCFAs
18. LCFAs + COENZYME A binds ACSL4
19. LCFAs + COENZYME A binds ACSBG1
20. ACSL4 binds DBI
21. ACSBG1 binds DBI
22. SLC27A4 binds LCFAs
23. LCFAs + COENZYME A binds ACSL5
24. LCFAs binds FABP2
25. LCFAs binds FABP6
26. ACSL5 binds DBI
27. CD36 binds SLC27A6
28. CD36 binds SLC27A1
29. SLC27A6 binds LCFAs
30. LCFAs + COENZYME A binds ACSL1
31. ACSL1 binds DBI
32. SLC27A1 binds LCFAs
33. LCFAs + COENZYME A binds ACSL6
34. LCFAs binds FABP7
35. ACSL6 binds DBI
36. LCFAs binds FABP4
37. LCFAs binds FABP9
38. CD36 binds SLC27A5
39. SLC27A5 binds LCFAs
40. LCFAs + COENZYME A binds ACSBG2
41. ACSBG2 binds DBI

Gene products (23): ACSBG1, SLC27A6, ACSL1, CD36, SLC27A2, ACSL6, FABP4, FABP1, FABP5, ACSL4, FABP3, ACSL3, SLC27A4, FABP7, DBI, FABP9, FABP2, SLC27A5, SLC27A3, SLC27A1, ACSL5, ACSBG2, FABP6

Small molecules: COENZYME A (CHEBI:15346), LCFAs (CHEBI:15904)

Diagram labels: Spleen; Ovary; Mammary gland; Placenta
References:
- Stahl A (2004) A current review of fatty acid transportproteins (SLC27). Pflugers Arch. PMID 12856180
- Padanad MS et al. (2016) Fatty Acid Oxidation Mediated by Acyl-CoA Synthetase Long Chain 3 Is Required for Mutant KRAS Lung Tumorigenesis. Cell Rep. PMID 27477280
- Hanhoff T et al. (2002) Insights into binding of fatty acids by fatty acid binding proteins. Mol Cell Biochem. PMID 12479567
- Smathers RL et al. (2011) The human fatty acid-binding protein family: evolutionary divergences and functions. Hum Genomics. PMID 21504868
- Mashek DG et al. (2007) Long-chain acyl-CoA synthetases and fatty acid channeling. Future Lipidol. PMID 20354580
- Guthmann F et al. (1998) Expression of fatty-acid-binding proteins in cells involved in lung-specific lipid metabolism. Eur J Biochem. PMID 9654093
- Chmurzyńska A (2006) The multigene family of fatty acid-binding proteins (FABPs): function, structure and polymorphism. J Appl Genet. PMID 16424607